Relations of Homo sapiens CLC in Comparative Toxicogenomics Database, through Pathway Commons

CLC is affected by Arsenic Trioxide [PMID 15070760, 15761015]; FREE Fe [PMID 20368581]; Iron [PMID 20368581]; all-trans-retinoic acid [PMID 33167477]; benzo[a]pyrene [PMID 27901495]; bisphenol F [PMID 33476716]; cisplatin [PMID 27594783]; coumarin [PMID 35688186]; ozone [PMID 35430440]; paracetamol [PMID 26690555]; pentanal [PMID 26079696]; propanal [PMID 26079696].